Drug: Verubulin (USAN/INN)
KEGG drug D10029

[Properties]
* Formula: C17H17N3O
* Exact mass: 279.1372
* Mol weight: 279.34

[Efficacy]
* Antineoplastic, Tubulin polymerization inhibitor

[Pathways of the targets]
* Gap junction (hsa04540)

[Classification]
* Target-based classification of drugs > Not elsewhere classified > Cellular process > Cytoskeleton > TUBB

[Comment]
* Chemical structure group: DG01411

[Cross-references]
* PubChem: 135626749
* PDB-CCD: 88U[PDBj]
* LigandBox: D10029
